Relations of Homo sapiens MAPKAPK5 in INOH, through Pathway Commons
Pathway Commons derived these pairs by rule from the database's reactions. Any PMIDs belong to those reactions, and may not test the pair. Where INOH names a whole class, such as kinases, every member is listed, tested or not.

MAPKAPK5 changes the state of AKT1 [PMID 13678960, 15996891, 16303314]; AKT2 [PMID 13678960, 15996891, 16303314]; AKT3 [PMID 13678960, 15996891, 16303314].
MAPKAPK5 controls phosphorylation of AKT1 [PMID 15996891, 16303314]; AKT2 [PMID 15996891, 16303314]; AKT3 [PMID 15996891, 16303314].